Compound: Heptachlor epoxide
KEGG compound C14327

Properties
- Formula: C10H5Cl7O
- Exact mass: 385.816
- Mol weight: 389.3171

Classification
- Endocrine disrupting compounds > Pesticides and herbicides > Organochlorine pesticides

Cross-references
- CAS: 1024-57-3
- PubChem: 17395327
- ChEBI: 34786
- NIKKAJI: J247.862E
